Operon: hokE
Organism: Escherichia coli K-12 MG1655
Source: RegulonDB 14.5
Location: 607836-607988, forward strand
Promoter sequences: the transcription start is the capital letter

Genes in order:
1. hokE (b4415): small toxic polypeptide HokE

Transcription units:
- hokE, from promoter hokEp (sigma24), start -105 from hokE, sequence gaagggtaagataacggcgggtgcctgaagctttccggtttcaggtttactctgaggtctGgaaagatgaagccccaggag; repressed by LexA. Strong evidence, PMID 10760155.
